MNXR153935: Acyl Coenzyme A Dehydrogenase for Glutaryl Coenzyme A, Forming 3-Hydroxy-Glutaryl Coenzyme A

Reaction: (S)-3-hydroxyglutaryl-CoA (MNXM1129882) = (2E)-glutaconyl-CoA (MNXM725881) + H2O (WATER)
Mass and charge balanced.
Compounds:
- (S)-3-hydroxyglutaryl-CoA (MNXM1129882; chebi:177916), C26H37N7O20P3S, charge -5, SMILES CC(C)(COP(=O)([O-])OP(=O)([O-])OC[C@H]1O[C@@H](N2C=NC3=C2N=CN=C3N)[C@H](O)[C@@H]1OP(=O)([O-])[O-])[C@@H](O)C(=O)NCCC(=O)NCCSC(=O)C[C@@H](O)CC(=O)[O-]
- (2E)-glutaconyl-CoA (MNXM725881; chebi:57353), C26H35N7O19P3S, charge -5, SMILES CC(C)(COP(=O)([O-])OP(=O)([O-])OC[C@H]1O[C@@H](N2C=NC3=C2N=CN=C3N)[C@H](O)[C@@H]1OP(=O)([O-])[O-])[C@@H](O)C(=O)NCCC(=O)NCCSC(=O)/C=C/CC(=O)[O-]
- H2O (WATER; mnx:WATER), H2O, charge 0, SMILES [H]O[H]

The same reaction in each source database:
- BiGG 3HGLUTCOAm (Acyl Coenzyme A Dehydrogenase for Glutaryl Coenzyme A, Forming 3-Hydroxy-Glutaryl Coenzyme A): 3-Hydroxy-Glutaryl Coenzyme A = H2O H2O + Trans-Delta-2-Glutaryl Coenzyme A
- Rhea 68456: (S)-3-hydroxyglutaryl-CoA = (2E)-glutaconyl-CoA + H2O
